lac dye
Homo sapiens, Comparative Toxicogenomics Database, MeSH C009765

Lac dye results in decreased activity of protein:
- DNMT1 (PMID 23839987)
